MNXR194211: reaction in the MetaNetX namespace

Reaction: (9Z)-octadecenoate + L-methionine = N-(9Z-octadecenoyl)-L-methionine + H2O
Mass and charge balanced.

The same reaction in each source database:
- Rhea 64144: N-(9Z-octadecenoyl)-L-methionine + H2O = (9Z)-octadecenoate + L-methionine
